Parthenium hysterophorus extract
Homo sapiens, Comparative Toxicogenomics Database, MeSH C519376

Parthenium hysterophorus extract results in increased expression of mRNA:
- IL18, IL1B, TLR2 (PMID 32686900)

Parthenium hysterophorus extract affects the expression of mRNA:
- IFNG, TNF (PMID 32686900)

Effects on cell and tissue processes:
- Parthenium hysterophorus extract results in increased cellular metabolic process, in A549 Cells (PMID 32686900)
- Parthenium hysterophorus extract affects reactive oxygen species metabolic process, in A549 Cells (PMID 32686900)
- [Parthenium hysterophorus extract affects reactive oxygen species metabolic process] which results in increased abundance of Reactive Oxygen Species, in A549 Cells (PMID 32686900)
